Reaction: 7-methyloct-6-enoate (MNXM1132194) + ATP (MNXM3) + CoA (MNXM727276) = 7-methyloct-6-enoyl-CoA (MNXM1132338) + ADP (MNXM40333) + phosphate (MNXM9)
Mass and charge balanced.
Compounds:
- 7-methyloct-6-enoate (MNXM1132194; metacycM:CPD-22751), C9H15O2, charge -1, SMILES CC(C)=CCCCCC(=O)[O-]
- ATP (MNXM3; chebi:30616), C10H12N5O13P3, charge -4, SMILES NC1=NC=NC2=C1N=CN2[C@@H]1O[C@H](COP(=O)([O-])OP(=O)([O-])OP(=O)([O-])[O-])[C@@H](O)[C@H]1O
- CoA (MNXM727276; chebi:57287), C21H32N7O16P3S, charge -4, SMILES CC(C)(COP(=O)([O-])OP(=O)([O-])OC[C@H]1O[C@@H](N2C=NC3=C2N=CN=C3N)[C@H](O)[C@@H]1OP(=O)([O-])[O-])[C@@H](O)C(=O)NCCC(=O)NCCS
- 7-methyloct-6-enoyl-CoA (MNXM1132338; metacycM:CPD-23346), C30H46N7O17P3S, charge -4, SMILES CC(C)=CCCCCC(=O)SCCNC(=O)CCNC(=O)[C@H](O)C(C)(C)COP(=O)([O-])OP(=O)([O-])OC[C@H]1O[C@@H](N2C=NC3=C2N=CN=C3N)[C@H](O)[C@@H]1OP(=O)([O-])[O-]
- ADP (MNXM40333; chebi:456216), C10H12N5O10P2, charge -3, SMILES NC1=NC=NC2=C1N=CN2[C@@H]1O[C@H](COP(=O)([O-])OP(=O)([O-])[O-])[C@@H](O)[C@H]1O
- phosphate (MNXM9; chebi:43474), HO4P, charge -2, SMILES [H]OP(=O)([O-])[O-]

The same reaction in each source database:
- MetaCyc: 7-methyloct-6-enoate + coenzyme A + ATP => 7-methyloct-6-enoyl-CoA + ADP + phosphate

Names: long-chain-fatty-acid--CoA ligase
EC numbers: 6.2.1.3 (long-chain-fatty-acid--CoA ligase)
Source identifiers: MetaCyc RXN-21447
MetaNetX MNXR193137
